OLIG3: pathway-derived functional interactions
Reactome functional interaction network. Organism: Homo sapiens.

- OLIG3 is acted on by [expression control] CTBP2, SUZ12.